Pathway figure: Cancer Cells Incorporate and Remodel Exogenous Palmitate into Structural and Oncogenic Signaling Lipids
Paper: Cancer Cells Incorporate and Remodel Exogenous Palmitate into Structural and Oncogenic Signaling Lipids. Sharon M. Louie, et al. Biochim Biophys Acta. ;1831(10):10.1016/j.bbalip.2013.07.008. PMC3838875, Figure 4
Candidate Homo sapiens genes, from OCR of the figure and alias matching: LPA, PC, ACY1

Caption: The data gathered from isotopic tracing of d4-C16:0 FFA labeled cancer cells was compiled into a metabolic pathway map using the KEGG Pathway Database as a guide. d4-C16:0 FFA incorporation into the lipid structures is noted in red. The color of arrows and metabolites notes increased (in red), decreased (in blue), or unchanged (in grey) levels of d4-lipid in three out of five comparisons of aggressive (231MFP, M4, SKOV3, PC3, and C8161) versus non-aggressive (MCF7, MCF10A, OVCAR3, LNCaP, and MUM2C, respectively) cancer cells. Metabolites and arrows in black were not detected in either targeted or untargeted analysis. LPA, C1P, DAG, and PAF are oncogenic signaling lipids that act through LPA receptors, unknown receptor, protein kinase C, and PAF receptors, respectively.
